GRK5: innate immunity interactions
Curated in InnateDB. Organism: Homo sapiens.

- Phosphorylation of TBXA2R by GRK5 (phosphorylation reaction; GRK5 as enzyme, TBXA2R as enzyme target). protein kinase assay, epithelial cell, embryonic kidney cell line, PMID 11504827